MNXR179335: FUC4NACTRANS-RXN

Reaction: alpha-D-FucNAc4-(1->4)-beta-D-ManNAcA-(1->4)-D-GlcNAc-undecaprenyl diphosphate + thiamine diphosphate = dTDP-4-acetamido-4,6-dideoxy-alpha-D-galactose + beta-D-ManNAcA-(1->4)-alpha-D-GlcNAc-PP-Und
Not balanced or not checked.

The same reaction in each source database:
- ModelSEED rxn30671 (FUC4NACTRANS-RXN; reac_333): dTDP-4-acetamido-4,6-dideoxy-D-galactose + Undecaprenyl-diphospho-N-acetylglucosamine-N-acetylmannosaminuronate = TPP + Undecaprenyl-diphospho N-acetylglucosamine-N-acetylmannosaminuronate-N-acetamido-4,6-dideoxy-D-galactose
